# RNF121 protein (gene RNF121, UniProt A6QPD7, BMDBP02383)

Organism: Bos taurus
Type: enzyme
General function: Involved in protein binding

## Associated metabolites
Zinc